PaaR regulon
Rhodobacterales bacterium HTCC2654, RegPrecise 3

Biological process: Phenylacetic acid degradation
Effector: Phenylacetyl-CoA
Regulator family: TetR
Regulator locus tag: RB2654_06364
Regulog: PaaR - Rhodobacterales
Regulator type: Transcription factor
Regulation mode: repressor
Size: 6 genes in 2 operons
Method: comparative genomics reconstruction; positions are relative to the first gene's start codon

Regulated operons:
Operon paaZ-paaX
  Site: TTAAACCGACTGGTCGGTCAAT at -66 (score 6.1)
  paaZ (RB2654_06384): Aldehyde dehydrogenase (EC 1.2.1.3), PaaZ
  paaX (RB2654_06389): Phenylacetic acid degradation operon negative regulatory protein paaX
Operon paaF-paaY-paaK-paaR
  Site: ATTGACCGACCAGTCGGTTTAA at -54 (score 6.1)
  paaF (RB2654_06379): Enoyl-CoA hydratase (EC 4.2.1.17)
  paaY (RB2654_06374): thioesterase superfamily protein
  paaK (RB2654_06369): Phenylacetate-coenzyme A ligase (EC 6.2.1.30)
  paaR (RB2654_06364): Transcriptional regulator of phenylacetic acid degradation, TetR family
